1,2-dihydropyrimidine (cpd24160) in ModelSEED biochemistry

formula C5H8N, charge 1, mass 81.0; SMILES C1=CC[NH2+]C=C1; InChIKey MMWRGWQTAMNAFC-UHFFFAOYSA-O

MetaCyc CPD-14075

Formed in:
- 2 H+ + 3,6-Dihydronicotinic acid => CO2 + 1,2-dihydropyrimidine (rxn23349)
Consumed in:
- 1-Methylpyrrolinium + 1,2-dihydropyrimidine <=> 3,6-dihydroxynicotine (rxn23350)